Organism: Homo sapiens

Complexes listed under this subunit:
- [this subunit] x4 [PDB; PDB:2b4y, PDB:8gbl, PDB:2nyr, PDB:8gbn, PDB:4g1c, PDB:4hda, PDB:6eqs]

Subunit: SIRT5